discs large protein 4
KEGG ortholog K11828
Symbol: DLG4, PSD95

Pathways:
Hippo signaling pathway (map04390)
Glutamatergic synapse (map04724)
Huntington disease (map05016)
Pathways of neurodegeneration - multiple diseases (map05022)
Cocaine addiction (map05030)

Diseases:
Autosomal dominant intellectual developmental disorder (H00773)

Functional classification:
KEGG Orthology (KO) > Brite Hierarchies > Protein families: genetic information processing > Membrane trafficking
Membrane trafficking > SNARE > SNARE associated proteins > Others
Membrane trafficking > Endocytosis > Clathrin-mediated endocytosis > LDLR adaptor proteins

Genes in model organisms:
Homo sapiens (human): DLG4
Mus musculus (house mouse): Dlg4
Rattus norvegicus (rat): Dlg4
Danio rerio (zebrafish): dlg4a, dlg4b

References:
Stathakis DG et al. Human postsynaptic density-95 (PSD95): location of the gene (DLG4) and possible function in nonneural as well as in neural tissues. Genomics 44:71-82 (1997) PMID:9286702
Kennedy MB. Signal-processing machines at the postsynaptic density. Science 290:750-4 (2000) doi:10.1126/science.290.5492.750
Prange O et al. A balance between excitatory and inhibitory synapses is controlled by PSD-95 and neuroligin. Proc Natl Acad Sci U S A 101:13915-20 (2004) doi:10.1073/pnas.0405939101
